CMP-3-deoxy-D-manno-octulosonate biosynthesis in Vibrio parahaemolyticus serotype O3:K6 (strain RIMD 2210633)

Class: Nucleotide-sugar biosynthesis

Sub-pathway: CMP-3-deoxy-D-manno-octulosonate from 3-deoxy-D-manno-octulosonate and CTP
Step 1 of 1: 3-deoxy-manno-octulosonate cytidylyltransferase, gene kdsB (VP0984), UniProt Q87R14, EC 2.7.7.38
  3-deoxy-alpha-D-manno-oct-2-ulosonate + CTP = CMP-3-deoxy-beta-D-manno-octulosonate + diphosphate [RHEA:23448]
  Location: Cytoplasm
  Function: Activates KDO (a required 8-carbon sugar) for incorporation into bacterial lipopolysaccharide in Gram-negative bacteria.
  Evidence for the pathway: by sequence model
